EC 3.1.5.1: dGTPase (BRENDA)
Reaction: dGTP + H2O = deoxyguanosine + Triphosphate
Class: Hydrolases > Acting on ester bonds > Triphosphoric-monoester hydrolases
Synonyms: More, deoxyguanosine 5-triphosphate triphosphohydrolase, phosphatase, deoxyguanosine tri, deoxyguanosine tri-oder deoxyguanosine triphosphatase, deoxy-GTPase, deoxyguanosine triphosphate triphosphohydrolase, dGTP triphosphohydrolase, dGTPase
BRENDA pathways: purine metabolism
KEGG pathways: Purine metabolism

Kornberg, S.R.; Lehman, I.R.; Bessman, M.J.; Simms, E.S.; Kornberg, A. Enzymatic cleavage of deoxyguanosine triphosphate to deoxyguanosine and tripolyphosphate (1957), J. Biol. Chem., 233, 159-162.
Organisms: Escherichia coli
Natural substrates and products: dGTP + H2O -> deoxyguanosine + triphosphate
Substrates and products: dGTP + H2O -> deoxyguanosine + triphosphate (highly specific for); dGTP + H2O -> deoxyguanosine + triphosphate (no activity on dGDP); GTP + H2O -> guanosine + triphosphate (at a lower rate than dGTP)
Metals and ions: Mg2+ (no activity in absence of)
Inhibitors (-): dGTP (competitive inhibitor); GTP (competitive inhibitor)
KM: 0.002-0.005 mM for dGTP; 0.15 mM for GTP
pH optimum: 7.5-8.5 (70% activity at pH 9.2)
Storage: stable at -20°C

Seto, D.; Bhatnagar, S.K.; Bessman, M.J. The purification and properties of deoxyguanosine triphosphate triphosphohydrolase from Escherichia coli (1988), J. Biol. Chem., 263, 1494-1499.
Organisms: Escherichia coli
Natural substrates and products: dGTP + H2O -> deoxyguanosine + triphosphate
Substrates and products: dGTP + H2O -> deoxyguanosine + triphosphate (highly specific for); dGTP + H2O -> deoxyguanosine + triphosphate (triphosphate group required); dGTP + H2O -> deoxyguanosine + triphosphate (no activity on dGDP)
Metals and ions: Co2+ (activation 17% the rate of Mg2+); Mg2+ (no activity in absence of); Mn2+ (activation 30% the rate of Mg2+)
KM: 0.001 mM for dGTP
kcat: 4000 s-1 for dGTP
Subunits: tetramer (SDS-PAGE); tetramer (homotetramer, 4 * 58900)
Molecular weight: 58900 Da (homotetramer, 4 * 58900); 230000 Da (gel filtration); 230000 Da (SDS-PAGE)
Thermal stability: 55-60 °C (full activity after 1 h); 65-70 °C (90% denatured after 1 h)
Purification: 16000 fold to homogeneity

Huber, H.E.; Beauchamp, B.B.; Richardson, C.C. Escherichia coli dGTP triphosphohydrolase is inhibited by gene 1.2 protein of bacteriophage T7 (1988), J. Biol. Chem., 263, 13549-13556.
Organisms: Escherichia coli
Natural substrates and products: dGTP + H2O -> deoxyguanosine + triphosphate
Substrates and products: dGTP + H2O -> deoxyguanosine + triphosphate (highly specific for); dGTP + H2O -> deoxyguanosine + triphosphate (no activity on dGDP)
Activators (+): single stranded DNA
Inhibitors (-): 1.2 protein (interaction is modulated by dGTP and polynucleotides; of bacteriophage T7)
Subunits: tetramer (allosteric interaction between subunits)

Beauchamp, B.B.; Richardson, Ch.C. A unique deoxyguanosine triphosphatase is responsible for the optA1 phenotype of Escherichia coli (1988), Proc. Natl. Acad. Sci. USA, 85, 2563-2567.
Organisms: Escherichia coli
Protein: mutant optA1
Natural substrates and products: dGTP + H2O -> deoxyguanosine + triphosphate
Substrates and products: dGTP + H2O -> deoxyguanosine + triphosphate (highly specific for); dGTP + H2O -> deoxyguanosine + triphosphate (no activity on dGDP); GTP + H2O -> guanosine + triphosphate
KM: 0.002-0.005 mM for dGTP; 0.15 mM for GTP
Thermal stability: reversible loss of activity at low protein concentrations; 55-60 °C (full activity after 1 h); 65-70 °C (90% denatured after 1 h)
Stability: more stable at higher protein concentrations
Storage: 0 to -20°C, 0.1 mg/ml protein concentration, 30 days, 20% and 60% loss of activity
Purification: 16000 fold to homogeneity; high affinity for DNA
Names used: 50 fold increased level; C-T transition 74 bases upstream; OPTA1 mutants

Wurgler, S.M.; Richardson, C.C. Structure and regulation of the gene for dGTP triphosphohydrolase from Escherichia coli (1990), Proc. Natl. Acad. Sci. USA, 87, 2740-2744.
Organisms: Escherichia coli
Protein: mutant optA1
Natural substrates and products: dGTP + H2O -> deoxyguanosine + triphosphate
Substrates and products: dGTP + H2O -> deoxyguanosine + triphosphate (highly specific for); dGTP + H2O -> deoxyguanosine + triphosphate (no activity on dGDP)
Subunits: tetramer
Names used: 50 fold increased level; C-T transition 74 bases upstream; OPTA1 mutants

Quirk, S.; Bessman, M.J. dGTP triphosphohydrolase, a unique enzyme confined to members of the family Enterobacteriaceae (1991), J. Bacteriol., 173, 6665-6669.
Organisms: Cedecea davisae, Citrobacter freundii, Escherichia coli, Hafnia alvei, Klebsiella aerogenes, Klebsiella oxytoca, Proteus mirabilis, Salmonella enterica subsp. enterica serovar Gallinarum, Salmonella enterica subsp. enterica serovar Typhimurium, Serratia marcescens, Shigella boydii, Yersinia enterocolitica
Natural substrates and products: dGTP + H2O -> deoxyguanosine + triphosphate [Salmonella enterica subsp. enterica serovar Typhimurium, Escherichia coli, Klebsiella aerogenes, Serratia marcescens, Proteus mirabilis, Citrobacter freundii, Hafnia alvei, Yersinia enterocolitica, Klebsiella oxytoca, Cedecea davisae, Salmonella enterica subsp. enterica serovar Gallinarum, Shigella boydii]
Substrates and products: dGTP + H2O -> deoxyguanosine + triphosphate (highly specific for) [Salmonella enterica subsp. enterica serovar Typhimurium, Escherichia coli, Klebsiella aerogenes, Serratia marcescens, Proteus mirabilis, Citrobacter freundii, Hafnia alvei, Yersinia enterocolitica, Klebsiella oxytoca, Cedecea davisae, Salmonella enterica subsp. enterica serovar Gallinarum, Shigella boydii]; dGTP + H2O -> deoxyguanosine + triphosphate (no activity on dGDP) [Escherichia coli]
Molecular weight: 230000 Da (gel filtration) [Escherichia coli]; 230000 Da (enzyme is present only in enteric bacteria) [Escherichia coli]
Thermal stability: 55-60 °C [Salmonella enterica subsp. enterica serovar Typhimurium, Klebsiella aerogenes, Serratia marcescens, Proteus mirabilis, Citrobacter freundii, Hafnia alvei, Yersinia enterocolitica, Klebsiella oxytoca, Cedecea davisae, Salmonella enterica subsp. enterica serovar Gallinarum, Shigella boydii]; 55-60 °C (full activity after 1 h) [Escherichia coli]
Purification: partial [Salmonella enterica subsp. enterica serovar Typhimurium, Klebsiella aerogenes, Proteus mirabilis, Citrobacter freundii, Hafnia alvei, Yersinia enterocolitica, Klebsiella oxytoca, Cedecea davisae, Salmonella enterica subsp. enterica serovar Gallinarum]; partial, no precipitation with nucleic acids [Serratia marcescens]

Wurgler, S.M.; Richardson, C.C. DNA binding properties of the deoxyguanosine triphosphate triphosphohydrolase of Escherichia coli (1993), J. Biol. Chem., 268, 20046-20054.
Organisms: Escherichia coli
Natural substrates and products: dGTP + H2O -> deoxyguanosine + triphosphate
Substrates and products: dGTP + H2O -> deoxyguanosine + triphosphate (highly specific for)
Metals and ions: Mg2+ (enhances DNA binding but not required); Mn2+ (enhance DNA binding but not required)
Inhibitors (-): NaCl (inhibition of binding to single or double stranded DNA)
KM: 0.002-0.005 mM for dGTP
Purification: high affinity for DNA

Quirk, S.; Do, B.T. Cloning, purification, and characterization of the Shigella boydii dGTP triphosphohydrolase (1997), J. Biol. Chem., 272, 332-336.
Organisms: Shigella boydii
Natural substrates and products: dGTP + H2O -> deoxyguanosine + triphosphate
Substrates and products: dGTP + H2O -> deoxyguanosine + triphosphate (highly specific for)
Inhibitors (-): 2-mercaptoethanol (prior incubation, loss of thermostability); dithiothreitol (prior incubation, 12% of activity remains, loss of thermostability)
Subunits: tetramer (homotetramer, 4 * 59400)
Molecular weight: 59400 Da (homotetramer, 4 * 59400)
Thermal stability: 60 °C (loss of thermostability in presence of reducing agents, 5% of activity remains)
Crystal structure: initial conditions, vapor diffusion method
Purification: recombinant protein to homogeneity

Gawel, D.; Hamilton, M.D.; Schaaper, R.M. A novel mutator of Escherichia coli carrying a defect in the dgt gene, encoding a dGTP triphosphohydrolase (2008), J. Bacteriol., 190, 6931-6939.
Organisms: Escherichia coli
Substrates and products: 8-bromo-dGTP + H2O -> 8-bromo-deoxyguanosine + triphosphate (the enzyme degrades 8-bromo-dGTP at a comparable rate to dGTP); dGTP + H2O -> deoxyguanosine + triphosphate (the enzyme strongly prefers dGTP among the dNTPs); the enzyme has little activity toward rNTPs including GTP, 8-oxo-dGTP is a poor substrate
Names used: dGTP triphosphohydrolase

Itsko, M.; Schaaper, R.M. The dgt gene of Escherichia coli facilitates thymine utilization in thymine-requiring strains (2011), Mol. Microbiol., 81, 1221-1232.
Organisms: Escherichia coli
Protein: gene dgt
Natural substrates and products: dGTP + H2O -> deoxyguanosine + triphosphate
Function: metabolism (blockage of the alternative dUMP phosphatase pathway for deoxyribose-1-phosphate generation greatly exacerbates the severity of thymine starvation in enriched media, and under these conditions the dgt pathway becomes crucial in protecting the cells against thymineless death); physiological function (the minimal amount of thymine required for growth of thymine-requiring (thyA) strains decreases with increased expression level of the dgt gene. As expected, this dgt-mediated effect is dependent on the DeoD purine nucleoside phosphorylase. ThyA strains experience growth difficulties upon nutritional shift-up, the dgt gene facilitates adaptation to the new growth conditions)
Names used: dGTP triphosphohydrolase; dGTPase

Singh, D.; Schaaper, R.M.; Hochkoeppler, A. A continuous spectrophotometric enzyme-coupled assay for deoxynucleoside triphosphate triphosphohydrolases (2016), Anal. Biochem., 496, 43-49 .
Organisms: Escherichia coli
Protein: dgt (P15723)
Substrates and products: dGTP + H2O -> deoxyguanosine + triphosphate
Application: analysis (development of a continuous spectrophotometric enzyme-coupled assay. The deoxyguanosine released by Dgt is subjected to phosphorolysis by purine nucleoside phosphorylase, yielding deoxyribose-1-phosphate and guanine, which, in turn, can be oxidized to 8-oxoguanine by xanthine oxidase)

Singh, D.; Gawel, D.; Itsko, M.; Hochkoeppler, A.; Krahn, J.M.; London, R.E.; Schaaper, R.M. Structure of Escherichia coli dGTP triphosphohydrolase a hexameric enzyme with DNA effector molecules (2015), J. Biol. Chem., 290, 10418-10429 .
Organisms: Escherichia coli
Protein: dgt (P15723)
Activators (+): single-stranded DNA (Dgt preparations lacking DNA are able to bind single-stranded DNA with high affinity. DNA binding positively affects the activity of the enzyme. dGTPase activity displays sigmoidal (cooperative) behavior without DNA but hyperbolic (Michaelis-Menten) kinetics in its presence, consistent with a specific lowering of the apparent Km for dGTP)
Variants: S34D/G37E (residue changes in the DNA binding cleft. The mutant enzyme is still active, but incapable of DNA binding and cannot be stimulated by addition of DNA)
Crystal structure: structure at 3.1 A resolution. The protein hexamer contains two molecules of single-stranded DNA, causing significant conformational changes in the enzyme, including in the catalytic site of the enzyme
Cloning: expression in Escherichia coli